EC 2.7.1.180: FAD:protein FMN transferase

Reaction catalysed:
- L-threonyl-[protein] + FAD = FMN-L-threonyl-[protein] + AMP + H(+)
Other names: flavin transferase
Comments:
- The enzyme catalyzes the transfer of the FMN portion of FAD and its covalent binding to the hydroxyl group of an L-threonine residue in a target flavin-binding protein such as the B and C subunits of EC 7.2.1.1.
Class: Transferases (EC 2.-.-.-) > Transferring phosphorus-containing groups (EC 2.7.-.-) > Phosphotransferases with an alcohol group as acceptor (EC 2.7.1.-)
Rhea reactions: L-threonyl-[protein] + FAD = FMN-L-threonyl-[protein] + AMP + H(+) (RHEA:36847)
Cofactors recorded on its proteins: Mg(2+) (14), Mn(2+) (1)

Swiss-Prot proteins (14 in 13 organisms):
- Buchnera aphidicola subsp. Baizongia pistaciae (strain Bp): apbE (Q89AP6)
- Buchnera aphidicola subsp. Schizaphis graminum (strain Sg): apbE (O85292)
- Chlamydia muridarum (strain MoPn / Nigg): apbE (Q9PKW2)
- Chlamydia pneumoniae (Chlamydophila pneumoniae): apbE (Q9Z8K2)
- Chlamydia trachomatis serovar D (strain ATCC VR-885 / DSM 19411 / UW-3/Cx): apbE (O84080)
- Escherichia coli (strain K12): apbE (P0AB85)
- Escherichia coli O157:H7: apbE (P0AB86)
- Haemophilus influenzae (strain ATCC 51907 / DSM 11121 / KW20 / Rd): apbE (P44550)
- Klebsiella variicola (strain 342) (Klebsiella pneumoniae): apbE1 (B5XP00), apbE2 (B5XRA9)
- Rhodobacter capsulatus (Rhodopseudomonas capsulata): rnfF (Q52718)
- Salmonella typhimurium (strain LT2 / SGSC1412 / ATCC 700720): apbE (P41780)
- Treponema pallidum (strain DSM 117211 / Nichols): apbE (O83774)
- Vibrio cholerae serotype O1 (strain ATCC 39541 / Classical Ogawa 395 / O395): apbE (A5F5Y3)
